cud (ZFIN:ZDB-GENE-070117-2006)
Organism: Danio rerio
Type: Gene Ontology causal activity model

Annotated activities:
- ZDB-GENE-070117-2006 acts causally upstream of or within ventricular system development [PMID 9007242]
- ZDB-GENE-070117-2006 acts causally upstream of or within central nervous system maturation [PMID 9007242]